PDE4C
Organism: Homo sapiens
Identifier: Q08493
Protein name: 3',5'-cyclic-AMP phosphodiesterase 4C

Regulation collected from pathway and interaction resources:
1. MAPK1 (Mitogen-activated protein kinase 1) inhibits PDE4C [PhosphoSite, SIGNOR, iPTMnet; PMID 11030732]
2. Signalling regulators without a cited paper, each acts on PDE4C: PRKACA [PhosphoSite, iPTMnet, phosphoELM]
3. Phosphorylation at Ser13 by PRKACA [PhosphoSite]
4. Phosphorylation at Ser119 by PRKACA [PhosphoSite, phosphoELM]
5. Phosphorylation at Ser535 by MAPK1 [PhosphoSite]
6. Phosphorylation at Ser641 by MAPK1 [PhosphoSite, SIGNOR; PMID 11030732]

Intercellular roles and location: ecm, intracellular, receptor